Myosin class II complex, MYH11-MYL6-MYL11 variant
Organism: Gallus gallus
Complex Portal accession: CPX-26733
Also called: MYL6-MYLPF-MYH11 complex; MYL6-RLC-MYH11 complex; Myosin class II complex; Myosin class II complex, smooth muscle variant
Assembly: Heterohexamer

Building block of conventional class II myosin motor complex which forms the basic units of contraction in smooth muscle myosin. Forms a hexameric motor complex composed of two myosin heavy chains (MHC) associated with two essential light chains (MLC) and two regulatory light chains (MLC-2) which couples ATP hydrolysis in the myosin motor domain to directed sliding of actin filaments. The essential and regulatory light chains bound to the myosin neck stabilize the lever arm and modulate force transduction, enabling the heavy chain to generate contractile force in smooth muscle cells.

Properties: Myosin heads, also termed crossbridges or subfragment 1 (S1), comprise the motor domain (MD), which is responsible for ATP hydrolysis and actin binding, and a neck region or light-chain-binding domain (LCD), which associates with one essential light chain (ELC) and one regulatory light chain (RLC) and functions as a lever responsible for filament sliding during contraction. The tail is an alpha-helical coiled-coil formed by the C-terminal halves of the two heavy chains and both constitutes the heavy-chain dimerization interface and drives bipolar filament assembly. Phosphorylation of the regulatory light chain MYL11 controls an asymmetric interaction between two myosin heads.

Gene Ontology: ATP binding (GO:0005524); myosin complex (GO:0016459); muscle contraction (GO:0006936); actin filament-based movement (GO:0030048); microfilament motor activity (GO:0000146)

Components:
1. MYL6 (Myosin light polypeptide 6, UniProt P02607), 2 copies
2. MYL11 (Myosin regulatory light chain 11, UniProt P02609), 2 copies
3. MYH11 (Myosin-11, UniProt P10587), 2 copies

Evidence: physical interaction evidence used in manual assertion (ECO:0000353); wwpdb:1I84
References: PMID 19419961, PMID 11287639